1-(11Z-eicosenoyl)-2-(9Z,12Z,15Z-octadecatrienoyl)-sn-glycero-3-phosphoethanolamine (cpd25223) in ModelSEED biochemistry

formula C43H78NO8P, charge 0, mass 767.0; SMILES CC/C=C\C/C=C\C/C=C\CCCCCCCC(=O)O[C@H](COC(=O)CCCCCCCCC/C=C\CCCCCCCC)COP(=O)([O-])OCC[NH3+]; InChIKey YOMRACGWJSDOIN-ZJCFFPDTSA-N

Synonyms: 1-(11Z-icosenoyl)-2-(9Z,12Z,15Z-octadecatrienoyl)-sn-glycero-3-phosphoethanolamine; 1-20:1-2-18:3-phosphatidylethanolamine; 20:1-18:3-PE; phosphatidylethanolamine (1-20:1-2-18:3)

MetaCyc CPD-8386

Formed in:
- H2O [inside] + ATP [inside] + 1-(11Z-eicosenoyl)-2-(9Z,12Z,15Z-octadecatrienoyl)-sn-glycero-3-phosphoethanolamine [inside] => ADP [inside] + Phosphate [inside] + H+ [inside] + 1-(11Z-eicosenoyl)-2-(9Z,12Z,15Z-octadecatrienoyl)-sn-glycero-3-phosphoethanolamine [outside] (rxn18314, EC 3.6.3.1)
- H+ + 1-(11Z-eicosenoyl)-2-(9Z,12Z,15Z-octadecadienoyl)-sn-glycero-3-phosphoserine => CO2 + 1-(11Z-eicosenoyl)-2-(9Z,12Z,15Z-octadecatrienoyl)-sn-glycero-3-phosphoethanolamine (rxn36972, EC 4.1.1.65)
Consumed in:
- L-Serine + 1-(11Z-eicosenoyl)-2-(9Z,12Z,15Z-octadecatrienoyl)-sn-glycero-3-phosphoethanolamine <=> Aminoethanol + 1-(11Z-eicosenoyl)-2-(9Z,12Z,15Z-octadecadienoyl)-sn-glycero-3-phosphoserine (rxn23689, EC 2.7.8.29)